The lectin complement pathway following activation by FCN2 lectin (Human).
Organism: Homo sapiens
Type: Gene Ontology causal activity model
Gene products: C2, C3, C3AR1, C4A, C5, C5AR1, C6, C7, C8A, C8B, C8G, C9, FCN2, MASP1, MASP2

Activities:
1. pattern recognition receptor activity, enabled by FCN2 [PMID 25344472]
   occurs in: symbiont cell surface [PMID 25344472]
   part of: complement activation, lectin pathway [PMID 10679061]
   small-molecule activator (+): carbohydrate derivative (located in symbiont cell surface)
   directly positively regulates (+) step 2 (MASP1 serine-type endopeptidase activity) [PMID 9087411]
2. serine-type endopeptidase activity, enabled by MASP1 [PMID 23386610]
   input: MASP1 [PMID 23386610]
   occurs in: symbiont cell surface [PMID 22966085]
   part of: zymogen activation (part of complement activation, lectin pathway) [PMID 23386610]
   directly positively regulates (+) step 3 (MASP1 serine-type endopeptidase activity) [PMID 23386610]
3. serine-type endopeptidase activity, enabled by MASP1 [PMID 22691502]
   input: MASP2 [PMID 22691502]
   occurs in: symbiont cell surface [PMID 22966085]
   part of: zymogen activation (part of complement activation, lectin pathway) [PMID 22691502]
   directly positively regulates (+) step 6 (MASP2 serine-type endopeptidase activity) [PMID 22691502]; step 4 (MASP2 serine-type endopeptidase activity) [PMID 22691502]
4. serine-type endopeptidase activity, enabled by MASP2 [PMID 22691502]
   input: C4A [PMID 22691502]
   occurs in: symbiont cell surface [PMID 22966085]
   part of: protein maturation (part of complement activation, lectin pathway) [PMID 22691502]
   directly positively regulates (+) step 5 (C4A antigen binding) [PMID 22691502]
5. antigen binding, enabled by C4A [PMID 8538770]
   occurs in: symbiont cell surface [PMID 8538770]
   part of: opsonization (part of complement activation, lectin pathway) [PMID 8538770]
   directly positively regulates (+) step 7 (C2 serine-type endopeptidase activity) [PMID 8538770]; step 10 (C2 serine-type endopeptidase activity) [PMID 8538770]
6. serine-type endopeptidase activity, enabled by MASP2 [PMID 22691502]
   input: C2 [PMID 22691502]
   occurs in: symbiont cell surface [PMID 22966085]
   part of: zymogen activation (part of complement activation, lectin pathway) [PMID 22691502]
   directly positively regulates (+) step 7 (C2 serine-type endopeptidase activity) [PMID 22691502]
7. serine-type endopeptidase activity, enabled by C2 [PMID 17027507, PMID 6906228]
   input: C3 [PMID 17027507, PMID 6906228]
   occurs in: symbiont cell surface [PMID 6602833]
   part of: protein maturation (part of complement activation, lectin pathway) [PMID 6906228]
   directly positively regulates (+) step 9 (C3 antigen binding) [PMID 17027507, PMID 6906228]; step 8 (C3 chemokine activity) [PMID 17027507, PMID 6906228]
8. chemokine activity, enabled by C3 [PMID 5778786]
   input: C3AR1 [PMID 37852260]
   occurs in: extracellular region [PMID 37852260]
   part of: leukocyte chemotaxis (part of complement activation) [PMID 342601]
9. antigen binding, enabled by C3 [PMID 3897448]
   occurs in: symbiont cell surface [PMID 3897448]
   part of: opsonization (part of complement activation, lectin pathway) [PMID 3897448]
   directly positively regulates (+) step 10 (C2 serine-type endopeptidase activity) [PMID 3897448]
10. serine-type endopeptidase activity, enabled by C2 [PMID 18204047]
   input: C5 [PMID 18204047]
   occurs in: symbiont cell surface [PMID 6602833]
   part of: protein maturation (part of activation of membrane attack complex (part of complement activation, lectin pathway)) [PMID 18204047]
   directly positively regulates (+) step 12 (membrane attack complex wide pore channel activity) [PMID 18204047]; step 11 (C5 chemokine activity) [PMID 18204047]
11. chemokine activity, enabled by C5 [PMID 342601]
   input: C5AR1 [PMID 37852260]
   occurs in: extracellular region [PMID 37852260]
   part of: leukocyte chemotaxis (part of complement activation) [PMID 342601]
12. wide pore channel activity, enabled by membrane attack complex (made of C5, C6, C7, C8A, C8B, C8G, C9) [PMID 30552328]
   occurs in: other organism cell membrane [PMID 30552328]
   part of: killing of cells of another organism (part of complement activation) [PMID 30552328]
Other statements:
- symbiont cell surface